Candidate Homo sapiens genes, from OCR of the figure and alias matching: VDR, MTOR, EGFR

Caption: VD demonstrates potential in cancer immunotherapy. Its mechanisms of action include (1) interacting with pathways such as PPARγ/PI3K/ESR to regulate immune checkpoints like PD-L1; (2) modulating immune cell function; (3) upregulating MHC molecule expression to enhance immune recognition; and (4) suppressing pro-inflammatory factors such as IL-6/TNF-α. These multi-pathway synergistic effects suggest VD could serve as an ideal adjuvant to enhance the efficacy of immune checkpoint inhibitors
Paper: Vitamin D, Gut Microbiota, and Cancer Immunotherapy—A Potentially Effective Crosstalk. Yizhen Yan, et al. Int J Mol Sci. 2025 Aug;26(15). PMC12346249, F3
Pathway figure: VD demonstrates potential in cancer immunotherapy
